Nitrophenol Degradation

ModelSEED biochemistry holds 24 reactions in this class.

Broader classes: Phenolic Compound Degradation; Nitroaromatic Compound Degradation; Aromatic Compound Degradation; Degradation/Utilization/Assimilation

Narrower classes: 2-Nitrophenol Degradation; 4-Nitrophenol Degradation

Pathways whose reactions all fall in this class (4):
- 2,4,6-trinitrophenol and 2,4-dinitrophenol degradation (7 reactions)
- 2-nitrophenol degradation (2 reactions)
- 4-nitrophenol degradation I (9 reactions)
- 4-nitrophenol degradation II (9 reactions)